Automatic matches of the figure's words to Homo sapiens gene names (unchecked): IL16, AIM2, IRF3, CGAS, TBK1, TLR9, STAT2, IRF9

Caption: mtDNA-activated immune pathways. Under mitochondrial insults (oxidative stress, infections, etc.) or mitochondrial quality control impairment, mtDNA is released to the cytosol where it engages different receptors, activating inflammatory and innate immune signaling pathways. From the left: Oxidized mtDNA stimulates inflammasome activity leading to caspase-1-mediated maturation of pro-inflammatory IL-1β and IL18; mtDNA activates the cGAS–STING pathway triggering interferon response via IRF3 and NF-κB; TLR9 recognizes mtDNA, resulting in activation of NF-κB or MAPK and pro-inflammatory cytokines production. mtDNA also promotes non-apoptotic cell death trough TLR9/IFN-β signaling. Genotoxic stress and DNA repair response are also mediated by cytosolic mtDNA.
Paper: Mitochondria-Induced Immune Response as a Trigger for Neurodegeneration: A Pathogen from Within. Marta Luna-Sánchez, et al. Int J Mol Sci. 2021 Aug;22(16):8523. PMC8395232, F1
Pathway figure: Mitochondria-Induced Immune Response as a Trigger for Neurodegeneration: A Pathogen from Within
